Inhibition of tyrosinase leads to Reduction of L-Dopaquinone
Key event relationship 1891, AOP-Wiki
Upstream event: Inhibition of tyrosinase
Downstream event: Reduction of L-Dopaquinone

Part of:
- Inhibition of tyrosinase leads to decreased population in fish (AOP 292)